beta-Naphthoflavone
Gambusia affinis, Comparative Toxicogenomics Database, MeSH D019324

Beta-Naphthoflavone results in increased expression of mRNA:
- CYP1A (PMID 21882230)
